Drug: Diethylcarbamazine (INN)
KEGG drug D07825
Also called: Camin (TN)

Properties
* Formula: C10H21N3O
* Exact mass: 199.1685
* Mol weight: 199.29

Efficacy
* Anthelmintic

Classification
* Anatomical Therapeutic Chemical (ATC) classification > P ANTIPARASITIC PRODUCTS, INSECTICIDES AND REPELLENTS > P02 ANTHELMINTICS > P02C ANTINEMATODAL AGENTS > P02CB Piperazine and derivatives > P02CB02 Diethylcarbamazine
* Antimicrobials > Antiparasitics > Antinematodal agents > Piperazine and derivatives

Comment
* Piperazine derivative
* Same as: C07968
* ATC code: P02CB02
* Chemical structure group: DG01024
* Product (DG01024): D00803<JP>

Cross-references
* CAS: 90-89-1
* PubChem: 96024522
* ChEBI: 4527
* LigandBox: D07825
* NIKKAJI: J4.329J
